EC 1.14.14.17, squalene monooxygenase (SABIO-RK enzyme)
Other names: squalene,NADPH:oxygen oxidoreductase (2,3-epoxidizing); squalene epoxidase; squalene-2,3-epoxide cyclase; squalene 2,3-oxidocyclase; squalene hydroxylase; squalene oxydocyclase; squalene-2,3-epoxidase
Class: Oxidoreductases > Acting on paired donors with incorporation of molecular oxygen > With reduced flavin or flavoprotein as one donor, and incorporation of one atom of oxygen

Reactions measured:
- O2 + Reduced acceptor + Squalene <-> H2O + Acceptor + (S)-2,3-Epoxysqualene
- O2 + Reduced acceptor + Squalene <-> H2O + Acceptor + (S)-2,3-Epoxysqualene
- H+ + NADPH + O2 + Squalene <-> H2O + NADP+ + (S)-2,3-Epoxysqualene
- H+ + NADPH + O2 + (S)-2,3-Epoxysqualene <-> H2O + NADP+ + Diepoxysqualene
- NADH + H+ + O2 + Squalene <-> NAD+ + H2O + (S)-2,3-Epoxysqualene